Potassium Dichromate
Hydra vulgaris, Comparative Toxicogenomics Database, MeSH D011192

Potassium Dichromate results in decreased expression of mRNA:
- CAT (PMID 22521743)
